Penoxsulam
KEGG compound C18481

Properties
- Formula: C16H14F5N5O5S
- Exact mass: 483.0636
- Mol weight: 483.37

Classification
- Pesticides > Pesticides > Herbicides > Amide herbicides

Cross-references
- CAS: 219714-96-2
- PubChem: 124489155
- PDB-CCD: PXD[PDBj]
